Lipid metabolism enabled by bmp8a Drer
Organism: Danio rerio
Type: Gene Ontology causal activity model
Gene products: bmp8a

Activities:
1. activity of bmp8a [mutant phenotype: PMID 37553521]
   is causally upstream of or within lipid metabolic process [mutant phenotype: PMID 37553521]